Organism: Camptotheca acuminata (Happy tree)

Sub-pathway: (R)-mevalonate from acetyl-CoA
Step 3 of 3: 3-hydroxy-3-methylglutaryl-coenzyme A reductase, UniProt P48021, EC 1.1.1.34
  (R)-mevalonate + 2 NADP(+) + CoA = (3S)-3-hydroxy-3-methylglutaryl-CoA + 2 NADPH + 2 H(+) [RHEA:15989]
  Location: Endoplasmic reticulum membrane; Multi-pass membrane protein

Pathway: (R)-mevalonate biosynthesis (metabolic intermediate biosynthesis) in Camptotheca acuminata (Happy tree).
